Pathway figure: Overview of peroxisome biogenesis: converging de novo and growth and division models
Paper: Emerging role of the endoplasmic reticulum in peroxisome biogenesis. Gaurav Agrawal, et al. Front Physiol. 2013;4:286. PMC3792350, F1
Text mining of the figure suggests these Homo sapiens genes: GET3, PEX19, PEX3, PEX6, PEX1, DNM1

Caption: Overview of peroxisome biogenesis: converging de novo and growth and division models. PMPs are translated in the cytosol on free ribosomes and are incorporated into the ER membrane through specific translocons (Sec61 or Get3) (van der Zand et al., ; Borgese and Fasana, ). It is assumed that the PMPs are segregated and sorted (presumably, through an intramolecular signal) into at least two different pre-peroxisomal compartments (pER) in the ER (Fakieh et al., ). These PMPs leave the ER through vesicular carriers that bud in a Pex19 dependent manner (upper inset) (Lam et al., ; Agrawal et al., ). These vesicles undergo heterotypic fusion to unite the components of the importomer to form import competent peroxisomes (van der Zand et al., ), a process that requires the Pex1 and Pex6 proteins (Titorenko et al., ). It is expected that Type II PMPs are incorporated at this stage since they are essential for the import of matrix proteins (Koller et al., ). Here Pex19 might act as an mPTS receptor that binds and stabilizes the Type II PMPs in the cytosol and incorporates them into the peroxisomal membrane upon docking to the membrane bound Pex3 (Schmidt et al., ) (lower inset). Upon subsequent import of matrix proteins, peroxisomes grow in size and undergo division to replenish cells with an adequate number of peroxisomes to meet metabolic requirements of the cells. This pathway could be the most plausible way by which peroxisomes are repopulated in cells lacking peroxisomes (such as pex3Δ/ pex19Δ) when the missing gene is reintroduced (Hoepfner et al., ; van der Zand et al., ; Agrawal et al., ). However, in WT cells as well, ER might supply PMPs to replenish and maintain the actively dividing peroxisomes (Motley and Hettema, ). An active interaction between the two pathways would enable cells to adapt dynamically to changing environments.
